MNXR175435: fatty-acyl-CoA synthase

Reaction: 2 NADH (MNXM10) + acetyl-CoA (MNXM1104266) + malonyl-CoA (MNXM1106093) + 2 NADPH (MNXM738702) = CO2 (MNXM13) + 2 NADP(+) (MNXM5) + CoA (MNXM727276) + Fatty-Acyl-CoA (MNXM729262) + 2 NAD(+) (MNXM8)
Not balanced or not checked.
EC numbers: 2.3.1.86 (fatty-acyl-CoA synthase system)

The same reaction in each source database:
- ModelSEED rxn19694 (fatty-acyl-CoA synthase; FATTY-ACYL-COA-SYNTHASE-RXN.c; acyl-CoA:malonyl-CoA C-acyltransferase (decarboxylating, oxoacyl- and enoyl- reducing); yeast fatty acid synthase): 2 NADH + 2 NADPH + Acetyl-CoA + 4 H+ + Malonyl-CoA = 2 NAD + 2 NADP + CoA + CO2 + Fatty-Acyl-CoA
